MNXR177487: RXN-9502.c

Reaction: CO2 + 2 NADP(+) + methanol + aflatoxin B2 + H2O = 2 H(+) + 2 O2 + 2 NADPH + 8-O-methyldihydrosterigmatocystin
Mass and charge balanced.
Compounds:
- CO2 (MNXM13; chebi:16526), CO2, charge 0, SMILES O=C=O
- NADP(+) (MNXM5; chebi:58349), C21H25N7O17P3, charge -3, SMILES NC(=O)C1=CC=C[N+]([C@@H]2O[C@H](COP(=O)([O-])OP(=O)([O-])OC[C@H]3O[C@@H](N4C=NC5=C4N=CN=C5N)[C@H](OP(=O)([O-])[O-])[C@@H]3O)[C@@H](O)[C@H]2O)=C1
- methanol (MNXM729799; chebi:17790), CH4O, charge 0, SMILES [H]OC([H])([H])[H]
- aflatoxin B2 (MNXM735522; chebi:48209), C17H14O6, charge 0, SMILES COC1=C2C3=C(C(=O)CC3)C(=O)OC2=C2C(=C1)O[C@H]1OCC[C@@H]21
- H2O (WATER; mnx:WATER), H2O, charge 0, SMILES [H]O[H]
- H(+) (MNXM1; mnx:PROTON), H, charge 1, SMILES [H+]
- O2 (MNXM735438; chebi:15379), O2, charge 0, SMILES O=O
- NADPH (MNXM738702; chebi:57783), C21H26N7O17P3, charge -4, SMILES NC(=O)C1=CN([C@@H]2O[C@H](COP(=O)([O-])OP(=O)([O-])OC[C@H]3O[C@@H](N4C=NC5=C4N=CN=C5N)[C@H](OP(=O)([O-])[O-])[C@@H]3O)[C@@H](O)[C@H]2O)C=CC1
- 8-O-methyldihydrosterigmatocystin (MNXM740842; chebi:72678), C19H16O6, charge 0, SMILES COC1=C2C(=O)C3=C(OC)C=C4O[C@H]5OCC[C@H]5C4=C3OC2=CC=C1

The same reaction in each source database:
- ModelSEED rxn25633 (RXN-9502.c): 2 NADPH + 2 O2 + 2 H+ + dihydro-O-methylsterigmatocystin = H2O + 2 NADP + CO2 + Methanol + Aflatoxin B2
- ModelSEED rxn25634 (RXN-9502.v): 2 NADPH + 2 O2 + 2 H+ + dihydro-O-methylsterigmatocystin = H2O + 2 NADP + CO2 + Methanol + Aflatoxin B2
- ModelSEED rxn40152 (8-O-methyldihydrosterigmatocystin,NADPH:O2 oxidoreductase (aflatoxin-B forming)): 2 NADPH + 2 O2 + 2 H+ + Dihydromethylsterigmatocystin = H2O + 2 NADP + CO2 + Methanol + Aflatoxin B2
